EEF1AKMT2: pathway-derived functional interactions
Reactome functional interaction network. Organism: Homo sapiens.

EEF1AKMT2 acts on [catalysis] EEF1A1.